References for The Mitochondrial Inner/Outer Membrane Fusion (MMF) Family (TC 1.N.6)

Belenkiy, R., A. Haefele, M.B. Eisen, and H. Wohlrab. (2000). The yeast mitochondrial transport proteins: new sequences and consensus residues, lack of direct relation between consensus residues and transmembrane helices, expression patterns of the transport protein genes, and protein-protein interactions with other proteins. Biochim. Biophys. Acta. 1467: 207-218.
Chandhok, G., M. Lazarou, and B. Neumann. (2018). Structure, function, and regulation of mitofusin-2 in health and disease. Biol Rev Camb Philos Soc 93: 933-949.
Chen, H. and D.C. Chan. (2010). Physiological functions of mitochondrial fusion. Ann. N.Y. Acad. Sci. 1201: 21-25.
Coonrod, E.M., M.A. Karren, and J.M. Shaw. (2007). Ugo1p is a multipass transmembrane protein with a single carrier domain required for mitochondrial fusion. Traffic 8: 500-511.
Danino, D. and J.E. Hinshaw. (2001). Dynamin family of mechanoenzymes. Curr. Opin. Cell Biol. 13: 454-460.
Detmer, S.A. and D.C. Chan. (2007). Complementation between mouse Mfn1 and Mfn2 protects mitochondrial fusion defects caused by CMT2A disease mutations. J. Cell Biol. 176: 405-414.
Eura, Y., N. Ishihara, S. Yokota, and K. Mihara. (2003). Two mitofusin proteins, mammalian homologues of FZO, with distinct functions are both required for mitochondrial fusion. J Biochem 134: 333-344.
Feng, Y., S.K. Backues, M. Baba, J.M. Heo, J.W. Harper, and D.J. Klionsky. (2016). Phosphorylation of Atg9 regulates movement to the phagophore assembly site and the rate of autophagosome formation. Autophagy 12: 648-658.
Hinshaw, J.E. (2000). Dynamin and its role in membrane fission. Annu. Rev. Cell Dev. Biol. 16: 483-519.
Hoppins, S. and J. Nunnari. (2009). The molecular mechanism of mitochondrial fusion. Biochim. Biophys. Acta. 1793: 20-26.
Hoppins, S., J. Horner, C. Song, J.M. McCaffery, and J. Nunnari. (2009). Mitochondrial outer and inner membrane fusion requires a modified carrier protein. J. Cell Biol. 184: 569-581.
Huang, X., X. Zhou, X. Hu, A.S. Joshi, X. Guo, Y. Zhu, Q. Chen, W.A. Prinz, and J. Hu. (2017). Sequences flanking the transmembrane segments facilitate mitochondrial localization and membrane fusion by mitofusin. Proc. Natl. Acad. Sci. USA 114: E9863-E9872.
Ishihara, N., Y. Eura, and K. Mihara. (2004). Mitofusin 1 and 2 play distinct roles in mitochondrial fusion reactions via GTPase activity. J Cell Sci 117: 6535-6546.
Lee, H. and Y. Yoon. (2018). Mitochondrial Membrane Dynamics-Functional Positioning of OPA1. Antioxidants (Basel) 7:.
Meeusen, S., R. DeVay, J. Block, A. Cassidy-Stone, S. Wayson, J.M. McCaffery, and J. Nunnari. (2006). Mitochondrial inner-membrane fusion and crista maintenance requires the dynamin-related GTPase Mgm1. Cell 127: 383-395.
Niemann, H.H., M.L. Knetsch, A. Scherer, D.J. Manstein, and F.J. Kull. (2001). Crystal structure of a dynamin GTPase domain in both nucleotide-free and GDP-bound forms. EMBO. J. 20: 5813-5821.
Papanicolaou, K.N., M.M. Phillippo, and K. Walsh. (2012). Mitofusins and the mitochondrial permeability transition: the potential downside of mitochondrial fusion. Am. J. Physiol. Heart Circ Physiol 303: H243-255.
Pawlikowska, P., B. Gajkowska, and A. Orzechowski. (2007). Mitofusin 2 (Mfn2): a key player in insulin-dependent myogenesis in vitro. Cell Tissue Res 327: 571-581.
Praefcke, G.J. and H.T. McMahon. (2004). The dynamin superfamily: universal membrane tubulation and fission molecules? Nat Rev Mol. Cell Biol. 5: 133-147.
Ranieri, M., S. Brajkovic, G. Riboldi, D. Ronchi, F. Rizzo, N. Bresolin, S. Corti, and G.P. Comi. (2013). Mitochondrial fusion proteins and human diseases. Neurol Res Int 2013: 293893.
Schneeberger, M., M.O. Dietrich, D. Sebastián, M. Imbernón, C. Castaño, A. Garcia, Y. Esteban, A. Gonzalez-Franquesa, I.C. Rodríguez, A. Bortolozzi, P.M. Garcia-Roves, R. Gomis, R. Nogueiras, T.L. Horvath, A. Zorzano, and M. Claret. (2013). Mitofusin 2 in POMC Neuron.s Connects ER Stress with Leptin Resistance and Energy Imbalance. Cell 155: 172-187.
Sesaki, H. and R.E. Jensen. (2001). UGO1 encodes an outer membrane protein required for mitochondrial fusion. J. Cell Biol. 152: 1123-1134.
Smirnova, E., L. Griparic, D.L. Shurland, and A.M. van der Bliek. (2001). Dynamin-related protein Drp1 is required for mitochondrial division in mammalian cells. Mol. Biol. Cell 12: 2245-2256.
Song, Y., S. Ren, X. Chen, X. Li, L. Chen, S. Zhao, Y. Zhang, X. Shen, and Y. Chen. (2024). Inhibition of MFN1 restores tamoxifen-induced apoptosis in resistant cells by disrupting aberrant mitochondrial fusion dynamics. Cancer Lett 590: 216847.
Taguchi, N., N. Ishihara, A. Jofuku, T. Oka, and K. Mihara. (2007). Mitotic phosphorylation of dynamin-related GTPase Drp1 participates in mitochondrial fission. J. Biol. Chem. 282: 11521-11529.
Wang, R., J. Wang, J. Yu, Z. Li, M. Zhang, Y. Chen, F. Liu, D. Jiang, J. Guo, X. Li, and Y. Wu. (2025). Mfn2 regulates calcium homeostasis and suppresses PASMCs proliferation via interaction with IP3R3 to mitigate pulmonary arterial hypertension. J Transl Med 23: 366.
Zhang, J., L. Pan, Q. Zhang, Y. Zhao, W. Wang, N. Lin, S. Zhang, and Q. Wu. (2023). MFN2 deficiency affects calcium homeostasis in lung adenocarcinoma cells via downregulation of UCP4. FEBS Open Bio 13: 1107-1124.